A compound

[Properties]
Formula: C12H16O4S
Exact mass: 256.0769
Mol weight: 256.318

[Classification]
Pesticides > Pesticides > Herbicides > Others

Name of this compound: Benfuresate
KEGG compound C18452

[Cross-references]
CAS: 68505-69-1
PubChem: 124489126
ChEBI: 81756
